MNXR155114: CDP-diacylglycerol synthase(16:0/16:0)

Reaction: CDP-1,2-diacyl-sn-glycerol(16:0/16:0) (MNXM1092654) + diphosphate (MNXM11) = CTP (MNXM1103718) + 1,2-dihexadecanoyl-sn-glycero-3-phosphate (MNXM731668)
Not balanced or not checked.
Compounds:
- CDP-1,2-diacyl-sn-glycerol(16:0/16:0) (MNXM1092654; biggM:cdp12dgr160)
- diphosphate (MNXM11; chebi:33019), HO7P2, charge -3, SMILES [H]OP(=O)([O-])OP(=O)([O-])[O-]
- CTP (MNXM1103718; chebi:37563), C9H12N3O14P3, charge -4, SMILES NC1=NC(=O)N([C@@H]2O[C@H](COP(=O)([O-])OP(=O)([O-])OP(=O)([O-])[O-])[C@@H](O)[C@H]2O)C=C1
- 1,2-dihexadecanoyl-sn-glycero-3-phosphate (MNXM731668; chebi:72859), C35H67O8P, charge -2, SMILES CCCCCCCCCCCCCCCC(=O)OC[C@H](COP(=O)([O-])[O-])OC(=O)CCCCCCCCCCCCCCC

The same reaction in each source database:
- BiGG CDPDAGS_PALM_PALM_c (CDP-diacylglycerol synthase(16:0/16:0)): Diphosphate + CDP-1,2-diacyl-sn-glycerol(16:0/16:0) = CTP C9H12N3O14P3 + H+ + 1,2-dihexadecanoyl-sn-glycerol 3-phosphate
- BiGG CDPDAGS_PALM_PALM_h (CDP-diacylglycerol synthase (16:0/16:0) chloroplast): Diphosphate + CDP-1,2-diacyl-sn-glycerol(16:0/16:0) = CTP C9H12N3O14P3 + H+ + 1,2-dihexadecanoyl-sn-glycerol 3-phosphate
- BiGG CDPDAGS_PALM_PALM_m (CDP-diacylglycerol synthase (16:0/16:0)): Diphosphate + CDP-1,2-diacyl-sn-glycerol(16:0/16:0) = CTP C9H12N3O14P3 + H+ + 1,2-dihexadecanoyl-sn-glycerol 3-phosphate
